Research progress on the role of the Wnt signaling pathway in pituitary adenoma
Research progress on the role of the Wnt signaling pathway in pituitary adenoma. Wencai Wang, et al. Front Endocrinol (Lausanne). 2023;14:1216817. PMC10538627, F1

Wnt signaling pathway.

Possible Homo sapiens genes, matched automatically to the figure's text: LRP5, LRP6, AXIN1, AXIN2, CTNNB1, APC, CYC1, MYC, CDC42, RAC1, ATF2, RHOA
